# KLF15
Type: protein
Organism: Homo sapiens
Identifier: Q9UIH9
Protein name: Krueppel-like factor 15

Curated causal relations that act on it:
1. NR3C1 (Glucocorticoid receptor) increases the expression of KLF15 by transcriptional regulation (indirect).
  Evidence (PMID 20956975; Mus musculus, MEF cell): We identified glucocorticoid response element sites in the first intron of KLF15 by bioinformatical promoter analysis and confirmed their functional relevance by demonstrating GR interaction by chromatin immunoprecipitation
2. IL17A (Interleukin-17A) represses the expression of KLF15 by transcriptional regulation (indirect).
  Evidence (PMID 23332504; Homo sapiens): Specifically, il-17 suppresses klf15, a pro-adipogenic tf, and enhances expression of klf2 and klf3, which are anti-adipogenic.